L-phenylalanine degradation in Burkholderia thailandensis (strain ATCC 700388 / DSM 13276 / CCUG 48851 / CIP 106301 / E264)

Class: Amino-acid degradation

Sub-pathway: acetoacetate and fumarate from L-phenylalanine
Step 4 of 6: Homogentisate 1,2-dioxygenase, gene hmgA (BTH_I1397), UniProt Q2SYQ6, EC 1.13.11.5
  homogentisate + O2 = 4-maleylacetoacetate + H(+) [RHEA:15449]
  Cofactors: Fe cation
  Function: Involved in the catabolism of homogentisate (2,5-dihydroxyphenylacetate or 2,5-OH-PhAc), a central intermediate in the degradation of phenylalanine and tyrosine. Catalyzes the oxidative ring cleavage of the aromatic ring of homogentisate to yield maleylacetoacetate.
  Evidence for the pathway: by sequence model
